Organism: Bos taurus
Type: enzyme
General function: Involved in histamine receptor activity

Associated metabolites
Histamine

Protein: HRH1 protein (gene HRH1, UniProt A5D795, BMDBP01812)